Regulated entity: ZFP36
Type: protein
Organism: Homo sapiens
Identifier: P26651
Protein name: mRNA decay activator protein ZFP36

Curated causal relations that act on it:
1. MAPK14 (Mitogen-activated protein kinase 14) down-regulates the activity of ZFP36 by phosphorylation.
  Evidence (PMID 25815583; Cricetulus griseus, skeletal muscle satellite cell): TTP appears to be a p38α/β MAPK target and pretreating skeletal muscle with a p38α/β MAPK inhibitor reduces TTP phosphorylation.
2. MAPKAPK2 (MAP kinase-activated protein kinase 2) down-regulates the activity of ZFP36 by phosphorylation at Ser184 (HPPVLRQsISFSGLP), Ser60 (RLPGRSTsLVEGRSC), Ser66 (TSLVEGRsCGWVPPP), Ser113 (TELCRTFsESGRCRY), Ser186 (PVLRQSIsFSGLPSG).
  Evidence (PMID 14688255; in vitro): We confirm phosphorylation of TTP by MK2 and identify specific phosphorylation sites at Ser52, Ser105, Ser58, Ser176, Ser178, and Ser316. If MK2 regulates translation in part by TTP phosphorylation, TTP should be a repressor of translation when dephosphorylated and an activator of (or neutral to) translation when phosphorylated.
3. MAPK1 (Mitogen-activated protein kinase 1) acts, with unknown effect, on ZFP36 by phosphorylation at Ser228 (PPGDLPLsPSAFSAA).
  Evidence (PMID 7768935; Mus musculus, NIH-3T3 cell): By a combination of protease digestion experiments and site-directed mutagenesis strategies, we found that serine 220 was phosphorylated by p42 MAP kinase in vitro. Expression of mutant TTP in fibroblasts confirmed that serine 220 was one of the major, mitogen-stimulated phosphorylation sites on the protein in intact cells.  It is not obvious how phosphorylation of TTP at serine 220 would alter DNA binding, since this residue lies well outside of the putative zinc finger region, which is between amino acids 95 to 159 in the mouse protein